Drug: Nizubaglustat (USAN/INN)
KEGG drug D13365

## Properties
- Formula: C24H32FNO5
- Exact mass: 433.2265
- Mol weight: 433.51

## Efficacy
- Lysosomal storage disease treatment, Glucosylceramide synthase inhibitor

## Targets
- UGCG
- GBA2

## Pathways of the targets
- Sphingolipid metabolism (hsa00600)
- Cornified envelope formation (hsa04382)

## Classification
- Target-based classification of drugs > Enzymes > Transferases (EC2) > Hexosyltransferases > UGCG

## Comment
- Treatment of Niemann-Pick C GM1 and GM2 gangliosidoses Gaucher type 3

## Cross-references
- CAS: 1633666-49-5
- PubChem: 530451564
